Organism: Homo sapiens
Source: HGNC, mainclass

Members (8):
1. GPX1, GPX2, GPX3, GPX4, GPX5, GPX6, GPX7, GPX8

Category: Glutathione peroxidase family